Automatic matches of the figure's words to Homo sapiens gene names (unchecked): CD86, CD68, CD80, CD163, ADO

Caption: Effects of extracellular ADO on subsets of macrophages. In (A), differentiation of M1 and M2 and their characteristics is shown, including functions they mediate. In (B), the activation of the P1Rs on macrophages suppresses the M1 phenotype []. Activation of A2AR and A2BR inhibits production of interleukin-12 (IL-12) [], interferon-γ (IFN-γ) [], macrophage inflammatory protein-1 (MIP-1α) [], tumor necrosis factor-α (TNF-α) [], and nitric oxide (NO) [] and induces IL-10 [] and vascular endothelial growth factor (VEGF) production (left side). In contrast, suppression of CD73 activity enhances the M1 phenotype and blocks IL-4 and IL-10 production [,] (right side).
Paper: Inhibition of the Adenosinergic Pathway in Cancer Rejuvenates Innate and Adaptive Immunity. Juliana Hofstätter Azambuja, et al. Int J Mol Sci. 2019 Nov;20(22):5698. PMC6888217, F3
Pathway figure: Extracellular ADO on subsets of macrophages
